RHEA:73995: geranylgeranyl diphosphate + H2O = (S)-(+)-nephthenol + diphosphate

Left side:
- geranylgeranyl diphosphate [geranylgeranyl diphosphate(3−)]: CHEBI:57533; formula C20H33O7P2, charge -3; SMILES CC(C)=CCCC(C)=CCCC(C)=CCCC(C)=CCOP(=O)([O-])OP(=O)([O-])[O-]
- H2O [water]: CHEBI:15377; formula H2O, charge 0; SMILES O
Right side:
- (S)-(+)-nephthenol [(S)-nephthenol]: CHEBI:193073; formula C20H34O, charge 0; SMILES C/C1=C\CC/C(C)=C/C[C@@H](C(C)(C)O)CC/C(C)=C/CC1
- diphosphate [diphosphate(3−)]: CHEBI:33019; formula HO7P2, charge -3; SMILES O=P([O-])([O-])OP(=O)([O-])O
Reaction SMILES (left to right): CC(C)=CCCC(C)=CCCC(C)=CCCC(C)=CCOP(=O)([O-])OP(=O)([O-])[O-].[H]O[H]>>C/C1=C\CC/C(C)=C/C[C@@H](C(C)(C)O)CC/C(C)=C/CC1.O=P([O-])([O-])OP(=O)([O-])O
Status: approved, chemically balanced.

Enzymes curated in Swiss-Prot (1 proteins, 1 organisms):
- Dictyostelium purpureum (Slime mold): TPS11, Terpene synthase 11 (A0A385AJN0; physiological direction left-to-right; experimental; PMID:31621716)

Literature: PMID:31621716
